Ortholog: ADA HAT complex component 1
KEGG ortholog K11370
Symbol: AHC1

Functional classification:
KEGG Orthology (KO) > Brite Hierarchies > Protein families: genetic information processing > Chromosome and associated proteins
Chromosome and associated proteins > Eukaryotic type > Histone modification proteins > HAT complexes > ADA-HAT complex

Genes in model organisms:
Saccharomyces cerevisiae (budding yeast): AHC1

References:
Grant PA et al. Yeast Gcn5 functions in two multisubunit complexes to acetylate nucleosomal histones: characterization of an Ada complex and the SAGA (Spt/Ada) complex. Genes Dev 11:1640-50 (1997) PMID:9224714
